GRX1 (SGD:S000000540)
Organism: Saccharomyces cerevisiae S288C
Type: Gene Ontology causal activity model

Annotated activities:
- GRX1 has glutathione peroxidase activity; input hydroperoxide [direct assay: PMID 11875065]
- GRX1 has glutathione peroxidase activity [direct assay: PMID 18992757]
- GRX1 has glutathione transferase activity [direct assay: PMID 12684511]
- GRX1 acts in protein glutathionylation [genetic interaction: PMID 20074363]
- GRX1 acts in cellular response to oxidative stress [mutant phenotype: PMID 9571241]
Other statements:
- GRX1 (located in cytoplasm) [high throughput direct assay: PMID 14562095]
- GRX1 (located in nucleus) [high throughput direct assay: PMID 14562095]